CTP biosynthesis via salvage pathway in Photorhabdus laumondii subsp. laumondii (strain DSM 15139 / CIP 105565 / TT01) (Photorhabdus luminescens subsp. laumondii)

Class: Pyrimidine metabolism

Sub-pathway: CTP from cytidine
Step 1 of 3: Uridine kinase, gene udk (plu1556), UniProt Q7N6J4, EC 2.7.1.48
  uridine + ATP = UMP + ADP + H(+) [RHEA:16825]
  cytidine + ATP = CMP + ADP + H(+) [RHEA:24674]
  Location: Cytoplasm
  Evidence for the pathway: by sequence model
